Organism: Bos taurus
Source: CORUM 5.0

Subunits:
1. MFGE8
2. ZP3

Complex: ZP3-MFGE8 complex